# Fenbuconazole
KEGG compound C18461

Properties
- Formula: C19H17ClN4
- Exact mass: 336.1142
- Mol weight: 336.8181

Classification
- Pesticides > Pesticides > Fungicides > Conazole fungicides

Cross-references
- CAS: 114369-43-6
- PubChem: 124489135
- ChEBI: 81762
